# Anoctamin-8 (gene ANO8, UniProt Q9HCE9, HMDBP07446, locus 19p13.11); also called Transmembrane protein 16H

Organism: Homo sapiens
Location: Membrane; Multi-pass membrane protein (Potential)
General function: Cell cycle control, cell division, chromosome partitioning
Specific function: May act as a calcium-activated chloride channel
Domains: DUF590 (PF04547)

## Associated metabolites
Calcium; Chloride ion

## References
PMID 12168954, PMID 15057824, PMID 10997877, PMID 18724360, PMID 15647853